Automatic matches of the figure's words to Homo sapiens gene names (unchecked): MYBBP1A, ROCK1, ROCK2, RAC3, RHOA, RHOG, RAC1, RAC2, CXCL12

Caption: Proposed model for the role of mDia in SDF-1α– dependent axon outgrowth in cultured cerebellar granule neurons. Usually Rho and Rac antagonistically controls axon outgrowth. During the very early stages in the primary culture, ROCK action predominates to favor suppression of precocious outgrowth of axons from the cerebellar granule cells. However, as these neurons express a high amount of mDia1 gradual decline in ROCK activity facilitates expression of Rho-dependent mDia1 activity and a subsequent recruitment of a signaling complex, which in concert with the Rac-dependent signaling cascade may help the transition from inhibition to stimulation of axon outgrowth and elongation. Thus, the SDF-1α/Rho/mDia1 pathway may play a critical role in defining and modulating the balance between the Rho- and Rac-based signaling pathways during axon outgrowth.
Paper: Control of axon elongation via an SDF-1α/Rho/mDia pathway in cultured cerebellar granule neurons. Yoshiki Arakawa, et al. J Cell Biol. 2003 Apr 28;161(2):381-391. PMC2172896, F10
Pathway figure: MDia in SDF-1A-dependent axon outgrowth in cultured cerebellar granule neurons
